Nicotine metabolism in liver cells
Organism: Homo sapiens. WikiPathways WP1600.
Classified as: drug pathway; hepatocyte; xenobiotic metabolic pathway; nicotine drug pathway

Nicotine results in many metabolites after metabolization in the liver. 
Nicotine is the main factor behind smoking addiction, therefore nicotine supplements can be used to stop smoking. 

Nicotine is metabolized by several enzymes in the liver such as the CYP2A6 enzyme.
CYP2A6 is a xenobiotic (xenos = foreigner, bios = life) metabolizer. 

How well nicotine can be metabolized by the human body is not standard and depends on racial, gender, genetic and environmental factors.  
The cotinine metabolite seen above in the center of the nicotine metabolism pathway is a smoking biomarker and can been measured in various tissues such as blood, urine and sweat.

How the pathway is wired:
- Nicotine => Nicotine-N-oxide (catalysed by FMO3)
- Nicotine => Nicotine-Gluc (catalysed by (UGT1A4, UGT1A9))
- Nicotine => Nornicotine
- Nicotine => Nicotine iminium ion (catalysed by (CYP2B6, CYP2A6))
- Nicotine-N-oxide is linked to Nicotine-N-oxide
- Nicotine-N-oxide -> Nicotine
- Nicotine-Gluc is linked to Nicotine-Gluc
- Nornicotine is linked to Nornicotine
- Nicotine iminium ion -> Cotinine (catalysed by AOX1)
- Cotinine => Nornicotine (catalysed by CYP2A6)
- Cotinine => Cotinineglucuronide (catalysed by (UGT1A4, UGT1A9))
- Cotinine => 3'-Hydroxycotinine (catalysed by CYP2A6)
- Cotinine => Cotinine N-oxide
- Cotinine => 5'-Hydroxycotinine (catalysed by CYP2A6)
- Cotinine is linked to Cotinine
- Cotinineglucuronide is linked to Cotinineglucuronide
- 3'-Hydroxycotinine => 3'-Hydroxycotinine glucuronide
- 3'-Hydroxycotinine is linked to 3'-Hydroxycotinine
- 3'-Hydroxycotinine glucuronide is linked to 3'-Hydroxycotinine glucuronide
- Cotinine N-oxide is linked to Cotinine N-oxide
- 5'-Hydroxycotinine is linked to 5'-Hydroxycotinine

Members (6): CYP2B6, FMO3, CYP2A6, UGT1A4, AOX1, UGT1A9

Compounds: 3'-Hydroxycotinine, Cotinine, 3'-Hydroxycotinine glucuronide, 5'-Hydroxycotinine, Nicotine-Gluc, Nornicotine, Nicotine-N-oxide, Nicotine, Cotinine N-oxide, Nicotine iminium ion, Cotinineglucuronide

Diagram labels: Liver cell
References:
- Benowitz NL et al. (2009) Nicotine chemistry, metabolism, kinetics and biomarkers. Handb Exp Pharmacol. PMID 19184645
- Hukkanen J et al. (2005) Metabolism and disposition kinetics of nicotine. Pharmacol Rev. PMID 15734728